Reaction: tetradecanoyl-CoA (MNXM1104283) + FAD (MNXM1364149) = FADH2 (MNXM1105762) + (2E)-Tetradecenoyl-[acp] (MNXM728724)
Not balanced or not checked.

The same reaction in each source database:
- ModelSEED: FAD + Myristoyl-CoA = FADH2 + (2E)-Tetradecenoyl-[acp]

Names: acyl-coa dehydrogenase (c14:0); C14:0-COA-DEHYDROGENASE-RXN

Source identifiers: ModelSEED rxn12266
MetaNetX MNXR136852
